MAP2K7
Organism: Homo sapiens
Modification: phosphorylation
Protein name: Dual specificity mitogen-activated protein kinase kinase 7

Substrates and sites (the sources may list a subunit or partner of the modifying enzyme):
FADD: Ser194 [HPRD, KEA, PhosphoSite, SIGNOR, phosphoELM; PMID 10640736, 11034606, 15001534, 16061179]
IRS1: Ser312 [SIGNOR; PMID 17360977]
MAPK10: Thr183 [KEA; PMID 10715136, 15911620]; Thr221 [BEL-Large-Corpus, HPRD, KEA, NCI-PID, PhosphoNetworks, PhosphoSite, Reactome, SIGNOR, dbPTM, phosphoELM; PMID 10715136, 15911620, 18083107, 11062067, 11389443, 11489946, 11847100, 14523011, 15212693, 16076903, 9362518]; Tyr223 [KEA, NCI-PID, PhosphoNetworks, Reactome; PMID 18691976, 11389443, 11489946, 11847100, 14523011, 16076903, 9362518]
MAPK13: Thr180 [SIGNOR; PMID 10066767]; Tyr182 [SIGNOR; PMID 10066767]
MAPK8: Thr183 [BEL-Large-Corpus, HPRD, KEA, NCI-PID, PhosphoNetworks, PhosphoSite, REACH, SIGNOR, dbPTM, phosphoELM; PMID 11062067, 18669648, 18691976, 12758252, 15755722, 15911620, 17192257, 7839144, 9312068, 95141073, 11389443, 11489946, 11847100, 14523011, 15212693, 16076903, 18362184, 9362518, 19369195, 19690332]; Tyr185 [BEL-Large-Corpus, HPRD, KEA, NCI-PID, PhosphoNetworks, PhosphoSite, REACH, RLIMS-P, SIGNOR, phosphoELM; PMID 11062067, 12758252, 15755722, 15911620, 16153436, 17192257, 7839144, 9312068, 95141073, 10506143, 11389443, 11489946, 11847100, 14523011, 15212693, 16076903, 18362184, 9362518]
MAPK9: Thr183 [BEL-Large-Corpus, HPRD, KEA, NCI-PID, PhosphoNetworks, PhosphoSite, Reactome, SIGNOR, dbPTM, phosphoELM; PMID 11062067, 15755722, 17192257, 11389443, 11489946, 11847100, 14523011, 16076903, 19822663, 9362518, 9890973, 19369195]; Tyr185 [HPRD, KEA, NCI-PID, PhosphoNetworks, PhosphoSite, Reactome, SIGNOR, phosphoELM; PMID 11062067, 15755722, 16153436, 11389443, 11489946, 11847100, 14523011, 16076903, 19822663, 9362518]; Thr404 [HPRD, KEA, PhosphoSite, REACH, SIGNOR, phosphoELM; PMID 11062067]; Ser407 [HPRD, KEA, PhosphoSite, REACH, SIGNOR, phosphoELM; PMID 11062067]